Drug: Dianthus above ground part
KEGG drug D09124
Also called: Dianthus herb

[Properties]
- Source: Dianthus superbus, Dianthus chinensis

[Efficacy]
- Diuretic, Emmenagogue

[Classification]
- Risk category of Japanese OTC drugs > Designated second-class OTC drugs > Crude drugs > Dianthus herb
- Risk category of Japanese OTC drugs > Second-class OTC drugs > Crude drugs > Dianthus herb
- Crude drugs > Dicot plants: others > Caryophyllaceae (pink family)

[Comment]
- Caryophyllaceae (pink family) Dianthus above ground part (anthesis) and dried herb

[Cross-references]
- PubChem: 96025804
